EC 1.8.98.5: H2:CoB-CoM heterodisulfide,ferredoxin reductase (BRENDA) (part 2 of 2)
Reaction: 2 reduced ferredoxin [iron-sulfur] cluster + CoB + CoM + 2 H+ = 2 H2 + 2 oxidized ferredoxin [iron-sulfur] cluster + CoM-S-S-CoB

Protein in Methanothermobacter wolfeii: studied in [Appel 2021]
Reaction and mechanism in Methanothermobacter wolfeii: 2 reduced ferredoxin [iron-sulfur] cluster + CoB + CoM + 2 H+ = 2 H2 + 2 oxidized ferredoxin [iron-sulfur] cluster + CoM-S-S-CoB (the two HdrA subunits form the interprotomer contact which implicates an electronic connection between the two FADs and two [4Fe-4S] clusters. The bifurcating FAD buried inside HdrA is the core of the complex from which three electron routes branch off. The single electrons from the [NiFe] center flow to the FAD from which a high-potential electron is transferred to the non-cubane (nc) [4Fe-4S] clusters and a low-potential electron to the Fd domain. FAD-binding site in HdrA with a isoalloxazine ring that is localized between two Rossmann fold domains, the two linkers between them and the adjacent HdrA partner. The most striking interaction is formed between N5 and the positively charged Lys409 that is kept at its position by interactions with Glu356, Lys187-O and a H2O multiply linked with the polypeptide. The electron transfer route is interrupted between the [2Fe-2S] cluster of MvhD and FAD) [Appel 2021]
Natural substrates and products in Methanothermobacter wolfeii: 2 H2 + 2 oxidized ferredoxin [iron-sulfur] cluster + CoM-S-S-CoB -> 2 reduced ferredoxin [iron-sulfur] cluster + CoB + CoM + 2 H+ [Appel 2021]
Substrates and products in Methanothermobacter wolfeii: 2 H2 + 2 oxidized ferredoxin [iron-sulfur] cluster + CoM-S-S-CoB -> 2 reduced ferredoxin [iron-sulfur] cluster + CoB + CoM + 2 H+ (H2 is a medium-potential donor, while ferredoxin is a low-potential acceptor, while CoM-S-S-CoB is a high-potential acceptor) [Appel 2021]
Cofactors in Methanothermobacter wolfeii: FAD (electron-bifurcating FAD in HdrA) [Appel 2021]; Fe-S center ([4Fe-4S] clusters. Standard HdrC-like components consist of a Fd-like domain. It can be regarded as a linker module that electronically wires HdrA to HdrB by its two [4Fe-4S] clusters. HdrB-like components contain a conserved cysteine-rich motif, referred to as CCG domain that is involved in binding two unique non-cubane [4Fe-4S] clusters. They are directly involved in heterodisulfide reduction in the active site of HDRs) [Appel 2021]; Ferredoxin (standard HdrC-like components consist of a Fd-like domain) [Appel 2021]; MvhD, the component was originally referred to as subunit of the hydrogenase component (Mvh, methyl viologen-dependent hydrogenase) in the archetypical MvhAGD-HdrABC complex. MvhD-like components may be involved in the assumed switch from one-electron to two-electron transfer. They may be dispensable, when direct hydride donors such as NAD(P)H or F420H2 directly reduce the electron-bifurcating flavin, although not in the H2:CoB-CoM heterodisulfide,ferredoxin reductase function [Appel 2021]
Activators (+) in Methanothermobacter wolfeii: CoM-S-S-CoB disulfide (reduction of CO2 by H2 is greatly stimulated by the CoM-S-S-CoB disulfide) [Appel 2021]
Function in Methanothermobacter wolfeii: evolution (general architecture and occurrence of HdrA(BC)-containing complexes, overview. Overview of some biochemically and/or genetically studied HdrA(BC)-containing enzyme complexes. HdrB-like components contain a conserved cysteine-rich motif, referred to as CCG domain that is involved in binding two unique non-cubane [4Fe-4S] clusters. They are directly involved in heterodisulfide reduction in the active site of HDRs. This cysteine-rich binding motif is invariant in all HdrB components of methanogens, but also conserved in bacterial HdrB-like components where only in some cases cysteines may be substituted by serines and an aspartate. This conservation indicates that disulfide intermediates other than the CoM-S-S-CoB heterodisulfide, e.g. formed by proteinogenic cysteine residues, may also be involved in catalysis of HdrA(BC) enzymes from non-methanogens. They may transfer electrons further to an additional oxidoreductase module. The MvhD component was originally referred to as subunit of the hydrogenase component (Mvh, methyl viologen-dependent hydrogenase) in the archetypical MvhAGD-HdrABC complex. MvhD-like components may be involved in the assumed switch from one-electron to two-electron transfer. They may be dispensable, when direct hydride donors such as NAD(P)H or F420H2 directly reduce the electron-bifurcating flavin, although not in the H2:CoB-CoM heterodisulfide,ferredoxin reductase function) [Appel 2021]; the enzyme complex HdrABC-MvhAGD is involved in Methanogenesis from H2/CO2. The electron-bifurcating HdrA subunit of HDRs is linked to three electron-input/-output modules: (i) the medium-potential electron donor module that may be connected via the MvhD adaptor, (ii) the high-potential, heterodisulfide-reducing HdrB electron acceptor module linked via the HdrC adaptor, and (iii) a low-potential electron acceptor module transferring electrons to ferredoxin (Fd). HdrB-like components contain a conserved cysteine-rich motif, referred to as CCG domain that is involved in binding two unique non-cubane [4Fe-4S] clusters. They are directly involved in heterodisulfide reduction in the active site of HDRs. Disulfide intermediates other than the CoM-S-S-CoB heterodisulfide, e.g. formed by proteinogenic cysteine residues, may also be involved in catalysis of HdrA(BC) enzymes from non-methanogens. They may transfer electrons further to an additional oxidoreductase module. Architecture and function of HdrA(BC)-containing enzyme complexes, overview [Appel 2021]
Function in Methanothermobacter wolfeii: physiological function (the HdrABC-MvhAGD enzyme complex is involved in methanogenesis from H2/CO2 using H2 as electron donor, ferredoxin (Fd) as low potential acceptor and CoM-S-S-CoB as high potential acceptor, it is involved in flavin-based electron bifurcation (FBEB). Structure-function analysis, overview) [Appel 2021]
Subunits in Methanothermobacter wolfeii: domain structure of the HdrA dimer and MvhD, overview. Soluble HDR is composed of the three subunits HdrA, HdrB, and HdrC and is associated to a [NiFe] hydrogenase built up of three subunits termed MvhA, MvhG, and MvhD. Each HdrA consists of a central TrxR domain, the N-terminal domain, the C-terminal domain, and the Fd domain. HdrA is the catalytic subunit. Standard HdrC-like components consist of a Fd-like domain. It can be regarded as a linker module that electronically wires HdrA to HdrB by its two [4Fe-4S] clusters. HdrB-like components contain a conserved cysteine-rich motif, referred to as CCG domain that is involved in binding two unique non-cubane [4Fe-4S] clusters. They are directly involved in heterodisulfide reduction in the active site of HDRs. The MvhD component was originally referred to as subunit of the hydrogenase component (Mvh, methyl viologen-dependent hydrogenase) in the archetypical MvhAGD-HdrABC complex [Appel 2021]
Names used in Methanothermobacter wolfeii: HdrABC-MvhAGD [Appel 2021]

Protein in Methanothermobacter marburgensis DSM 2133: hdrC (Q50754), hdrB (Q50755), hdrA (Q50756) (hdrC (Q50754): subunit HrdC; hdrB (Q50755): subunit HrdB; hdrA (Q50756): subunit HrdA) [Kaster 2011a]; studied in [Stojanowic 2003, Kaster 2011b]; hdrA (Q50756), hdrB (Q50755), hdrC (Q50754), mvhA (P60227), mvhG (P60239), mvhD (P60238) (genes encoding subunits HdrA, HdrB, HdrC, MvhA, MvhG, and MvhD; Methanobacterium thermoautotrophicum) [Appel 2021]
Natural substrates and products in Methanothermobacter marburgensis DSM 2133: H2 + oxidized ferredoxin [iron-sulfur] cluster + CoM-S-S-CoB -> reduced ferredoxin [iron-sulfur] cluster + CoB + CoM + H+ [Stojanowic 2003]; reduced ferredoxin [iron-sulfur] cluster + CoB + CoM + H+ -> H2 + oxidized ferredoxin [iron-sulfur] cluster + CoM-S-S-CoB [Kaster 2011b]; 2 H2 + 2 oxidized ferredoxin [iron-sulfur] cluster + CoM-S-S-CoB -> 2 reduced ferredoxin [iron-sulfur] cluster + CoB + CoM + 2 H+ [Appel 2021]
Substrates and products in Methanothermobacter marburgensis DSM 2133: coenzyme B-coenzyme M disulfide + ferredoxin + 2 H2 -> coenzyme B + coenzyme M + reduced ferredoxin2- + 2 H+ (HdrABC catalyzes the CoM-S-S-CoB-dependent reduction of ferredoxin with H2, coupling the endergonic reduction of ferredoxin to the exergonic reduction of coenzyme B-coenzyme M disulfide. Per mole CoM-S-S-CoB added, 1 mol of ferredoxin is reduced, indicating an electron bifurcation coupling mechanism. The stoichiometry of coupling is consistent with an ATP gain per mole methane from 4 H2 and CO2 of near 0.5) [Kaster 2011a]; coenzyme B-coenzyme M disulfide + metronidazole + 2 H2 -> coenzyme B + coenzyme M + reduced metronidazole2- + 2 H+ (purified complex shows a twofold higher specific activity with ferredoxin than with metronidazole) [Kaster 2011a]; H2 + oxidized methyl viologen + CoM-S-S-CoB -> reduced methyl viologen + CoB + CoM + H+ [Stojanowic 2003]; reduced metronidazole + CoB + CoM + H+ -> H2 + oxidized metronidazole + CoM-S-S-CoB [Kaster 2011b]; 2 H2 + 2 oxidized ferredoxin [iron-sulfur] cluster + CoM-S-S-CoB -> 2 reduced ferredoxin [iron-sulfur] cluster + CoB + CoM + 2 H+ (H2 is a medium-potential donor, while ferredoxin is a low-potential acceptor, and CoM-S-S-CoB is a high-potential acceptor) [Appel 2021]

Protein in Methanosarcina barkeri: studied in [Holmes 2018]
Natural substrates and products in Methanosarcina barkeri: 2 reduced ferredoxin [iron-sulfur] cluster + CoB + CoM + 2 H+ -> 2 H2 + 2 oxidized ferredoxin [iron-sulfur] cluster + CoM-S-S-CoB [Holmes 2018]
Cofactors in Methanosarcina barkeri: Ferredoxin [Holmes 2018]
Function in Methanosarcina barkeri: metabolism (generalized model for electron and proton flux during hydrogen interspecies electron transfer (HIT) and direct interspecies electron transfer (DIET) with growth on ethanol as an example, overview. H2 diffusion shuttles both electrons and protons between cells and carries both electrons and protons into the cell when cytoplasmic electron acceptors are reduced. The transcriptome reflects faster growth during HIT and possible greater importance of membrane and outer-surface proteins during DIET, but no specific upregulation of hydrogenase genes in response to growth via HIT) [Holmes 2018]; physiological function (the transcriptome of Methanosarcina barkeri grown via DIET in co-culture with Geobacter metallireducens compared with its transcriptome when grown via H2 interspecies transfer (HIT) with Pelobacter carbinolicus shows that transcripts for the F420H2 dehydrogenase (Fpo) and the heterodisulfide reductase, HdrABC, are more abundant during growth on DIET. In HIT, H2 simultaneously transports both electrons and protons as the H2 diffuses between the two partners. When the H2 is oxidized in the cytoplasm with electron transfer to an electron acceptor, protons are also released and are immediately available to balance the negative charge transferred to the electron acceptor. This maintains charge balance within the cell) [Holmes 2018]
Source tissue in Methanosarcina barkeri: cell culture (coculture of Methanosarcina barkeri with Pelobacter carbinolicus, transcriptome analysis, overview. Out of the 3809 predicted protein-coding genes in the Methanosarcina barkeri MS genome, 1912 and 1909 genes have expression levels that are higher than the median in HIT-grown cells, respectively) [Holmes 2018]

Protein in Methanobacterium thermoautotrophicus DSM 2133: studied in [Setzke 1994]
Natural substrates and products in Methanobacterium thermoautotrophicus DSM 2133: H2 + oxidized ferredoxin [iron-sulfur] cluster + CoM-S-S-CoB -> reduced ferredoxin [iron-sulfur] cluster + CoB + CoM + H+ [Setzke 1994]
Substrates and products in Methanobacterium thermoautotrophicus DSM 2133: H2 + oxidized methyl viologen + CoM-S-S-CoB -> reduced methyl viologen + CoB + CoM + H+ [Setzke 1994]; no activity with coenzyme F420 [Setzke 1994]

Protein in Methanococcus maripaludis LL: and strains Mm1264 and Mm1265, derivatives of strain S2 incorporating a polyHis-tag at the C-terminus of HdrB (1264) and at the C-terminus of FdhA (1265), respectively [Milton 2018]
Natural substrates and products in Methanococcus maripaludis LL: 2 H2 + 2 oxidized ferredoxin [iron-sulfur] cluster + CoM-S-S-CoB -> 2 reduced ferredoxin [iron-sulfur] cluster + CoB + CoM + 2 H+ [Milton 2018]
Substrates and products in Methanococcus maripaludis LL: 2 H2 + 2 oxidized ferredoxin [iron-sulfur] cluster + CoM-S-S-CoB -> 2 reduced ferredoxin [iron-sulfur] cluster + CoB + CoM + 2 H+ (in Escherichia coli recombinantly expressed Clostridium pasteurianum ferredoxin is used as cosubstrate. The Vdu containing complexes show higher activity with hydrogen compared to formate. H2 oxidation by FBEB by the MvhHdr complex reduces ferredoxin (Fd) to almost 100%) [Milton 2018]; the non-FBEB reduction of Fd by Vhu (H2 oxidation) or Fdh (formate oxidation) is not kinetically dominant [Milton 2018]

Protein in Methanothermobacter marburgensis ATCC BAA-927 / Methanothermobacter marburgensis JCM 14651 / Methanothermobacter marburgensis Marburg / Methanothermobacter marburgensis NBRC 100331 / Methanothermobacter marburgensis OCM 82: hdrA (Q50756), hdrB (Q50755), hdrC (Q50754), mvhA (P60227), mvhG (P60239), mvhD (P60238) (genes encoding subunits HdrA, HdrB, HdrC, MvhA, MvhG, and MvhD; Methanobacterium thermoautotrophicum) [Appel 2021]
Natural substrates and products in Methanothermobacter marburgensis ATCC BAA-927 / Methanothermobacter marburgensis JCM 14651 / Methanothermobacter marburgensis Marburg / Methanothermobacter marburgensis NBRC 100331 / Methanothermobacter marburgensis OCM 82: 2 H2 + 2 oxidized ferredoxin [iron-sulfur] cluster + CoM-S-S-CoB -> 2 reduced ferredoxin [iron-sulfur] cluster + CoB + CoM + 2 H+ [Appel 2021]
Substrates and products in Methanothermobacter marburgensis ATCC BAA-927 / Methanothermobacter marburgensis JCM 14651 / Methanothermobacter marburgensis Marburg / Methanothermobacter marburgensis NBRC 100331 / Methanothermobacter marburgensis OCM 82: 2 H2 + 2 oxidized ferredoxin [iron-sulfur] cluster + CoM-S-S-CoB -> 2 reduced ferredoxin [iron-sulfur] cluster + CoB + CoM + 2 H+ (H2 is a medium-potential donor, while ferredoxin is a low-potential acceptor, and CoM-S-S-CoB is a high-potential acceptor) [Appel 2021]

Protein in Methanonatronarchaeum thermophilum AMET1: A0A1Y3GAE7 (CoB-CoM heterodisulfide reductase subunit E; isolated from a hypersaline soda lake) [Steiniger 2022]
Natural substrates and products in Methanonatronarchaeum thermophilum AMET1: 2 reduced ferredoxin [iron-sulfur] cluster + CoB + CoM + 2 H+ -> 2 H2 + 2 oxidized ferredoxin [iron-sulfur] cluster + CoM-S-S-CoB [Steiniger 2022]
Substrates and products in Methanonatronarchaeum thermophilum AMET1: 2 reduced ferredoxin [iron-sulfur] cluster + CoB + CoM + 2 H+ -> 2 H2 + 2 oxidized ferredoxin [iron-sulfur] cluster + CoM-S-S-CoB (electron flow occurs from hydrogen to CoM-S-S-CoB in the enzyme complex, while methanophenazine (MPhen) derivative is the potential electron carrier in the membranes of Methanonatronarchaeum thermophilum strain AMET1) [Steiniger 2022]

Protein in Methanosarcina barkeri MS DSM 800: studied in [Holmes 2018]
Natural substrates and products in Methanosarcina barkeri MS DSM 800: 2 reduced ferredoxin [iron-sulfur] cluster + CoB + CoM + 2 H+ -> 2 H2 + 2 oxidized ferredoxin [iron-sulfur] cluster + CoM-S-S-CoB [Holmes 2018]

Natural substrates and products in Methanosarcina barkeri MS / Methanosarcina barkeri DSM 800: 2 reduced ferredoxin [iron-sulfur] cluster + CoB + CoM + 2 H+ -> 2 H2 + 2 oxidized ferredoxin [iron-sulfur] cluster + CoM-S-S-CoB [Holmes 2018]

References:
[Kaster 2011a] Kaster, A.; Moll, J.; Parey, K.; Thauer, R. Coupling of ferredoxin and heterodisulfide reduction via electron bifurcation in hydrogenotrophic methanogenic archaea (2011), Proc. Natl. Acad. Sci. USA, 108, 2981-2986.
[Stojanowic 2003] Stojanowic, A.; Mander, G.; Duin, E.; Hedderich, R. Physiological role of the F420-non-reducing hydrogenase (MvH) from Methanothermobacter marburgensis (2003), Arch. Microbiol., 180, 194-203 .
[Setzke 1994] Setzke, E.; Hedderich, R.; Heiden, S.; Thauer, R. H2 heterodisulfide oxidoreductase complex from Methanobacterium thermoautotrophicum Composition and properties (1994), Eur. J. Biochem., 220, 139-148 .
[Kaster 2011b] Kaster, A.; Moll, J.; Parey, K.; Thauer, R. Coupling of ferredoxin and heterodisulfide reduction via electron bifurcation in hydrogenotrophic methanogenic archaea (2011), Proc. Natl. Acad. Sci. USA, 108, 2981-2986 .
[Milton 2018] Milton, R.; Ruth, J.; Deutzmann, J.; Spormann, A. Methanococcus maripaludis employs three functional heterodisulfide reductase complexes for flavin-based electron bifurcation using hydrogen and formate (2018), Biochemistry, 57, 4848-4857 .
[Appel 2021] Appel, L.; Willistein, M.; Dahl, C.; Ermler, U.; Boll, M. Functional diversity of prokaryotic HdrA(BC) modules Role in flavin-based electron bifurcation processes and beyond (2021), Biochim. Biophys. Acta, 1862, 148379 .
[Steiniger 2022] Steiniger, F.; Sorokin, D.; Deppenmeier, U. Process of energy conservation in the extremely haloalkaliphilic methyl-reducing methanogen Methanonatronarchaeum thermophilum (2022), FEBS J., 289, 549-563 .
[Holmes 2018] Holmes, D.; Rotaru, A.; Ueki, T.; Shrestha, P.; Ferry, J.; Lovley, D. Electron and proton flux for carbon dioxide reduction in Methanosarcina barkeri during direct interspecies electron transfer (2018), Front. Microbiol., 9, 3109 .